novel protein kinase C delta type
KEGG ortholog K06068
Symbol: PRKCD
EC: 2.7.11.13

Pathways:
Chemokine signaling pathway (map04062)
Autophagy - animal (map04140)
Vascular smooth muscle contraction (map04270)
Axon regeneration (map04361)
NOD-like receptor signaling pathway (map04621)
C-type lectin receptor signaling pathway (map04625)
Fc gamma R-mediated phagocytosis (map04666)
Neurotrophin signaling pathway (map04722)
Inflammatory mediator regulation of TRP channels (map04750)
GnRH signaling pathway (map04912)
Estrogen signaling pathway (map04915)
Type II diabetes mellitus (map04930)
Insulin resistance (map04931)
AGE-RAGE signaling pathway in diabetic complications (map04933)
Prion disease (map05020)
Shigellosis (map05131)
Chemical carcinogenesis - reactive oxygen species (map05208)
Diabetic cardiomyopathy (map05415)

Diseases:
Autoimmune lymphoproliferative syndromes (H00108)

Functional classification:
KEGG Orthology (KO) > Brite Hierarchies > Protein families: metabolism > Protein kinases
Enzymes > 2. Transferases > 2.7  Transferring phosphorus-containing groups > 2.7.11  Protein-serine/threonine kinases > 2.7.11.13  protein kinase C
Protein kinases > Serine/threonine kinases: AGC group > PKC family [OT]

Genes in model organisms:
Homo sapiens (human): PRKCD, PRKCE, PRKCH, PRKCQ
Mus musculus (house mouse): Prkcd
Drosophila melanogaster (fruit fly): Pkcdelta
Caenorhabditis elegans (nematode): tpa-1
Rattus norvegicus (rat): Prkcd
Danio rerio (zebrafish): prkcdb, prkcda

Cross-references:
GO: 0004699

References:
Basu A and Pal D. Two faces of protein kinase Cdelta: the contrasting roles of PKCdelta in cell survival and cell death. ScientificWorldJournal 10:2272-84 (2010) doi:10.1100/tsw.2010.214
Kikkawa U et al. Protein kinase C delta (PKC delta): activation mechanisms and functions. J Biochem 132:831-9 (2002) doi:10.1093/oxfordjournals.jbchem.a003294
Aris JP et al. Molecular and biochemical characterization of a recombinant human PKC-delta family member. Biochim Biophys Acta 1174:171-81 (1993) PMID:8357834
